4-methoxyestrone (cpd37644) in ModelSEED biochemistry

formula C19H24O3, charge 0; SMILES COc1c(O)ccc2c1CC[C@@H]1[C@@H]2CC[C@]2(C)C(=O)CC[C@@H]12; InChIKey PUEXVLNGOBYUEW-BFDPJXHCSA-N

Synonyms: 3-hydroxy-4-methoxyestra-1,3,5(10)-trien-17-one; 4-Hydroxyestrone-4-methyl ether; 4-MeOE1

ChEBI 136972

Formed in:
- S-Adenosyl-L-methionine + 4-hydroxyestrone <=> S-Adenosyl-homocysteine + H+ + 4-methoxyestrone (rxn53421)
Consumed in:
- UDPglucuronate + 4-methoxyestrone <=> UDP + H+ + 4-methoxyestrone 3-O-(beta-D-glucuronate) (rxn53414)